RAB7A (RAB7A, member RAS oncogene family)
Signalling relations curated in SPIKE. Organism: Homo sapiens.

- Member of: Rab GTPases (family)
- Downstream: RAB7A activates (+) FYCO1 by physical interaction [Pankiv 2010, PMID 20100911]
- Interacts with: TRAF6 (Y2H) [PMID 17145710]; ATG5 (Y2H) [PMID 17145710]; PRKAB1 (Y2H) [PMID 17145710]; MORF4L2 (Y2H) [PMID 17145710]; Amphisome [PMID 19910472]; Endosome [PMID 10332741]; GABARAPL2 (Y2H) [PMID 17145710]; EIF1B (Y2H) [PMID 17145710]; IKBKE (Y2H) [PMID 17145710]; MPG (Y2H) [PMID 17145710]; HLA-B (Y2H) [PMID 17145710]; MCC (Y2H) [PMID 17145710]; RABAC1 (IP) [PMID 16189514]; VHL (Y2H) [PMID 17145710]